Reaction: Gallate + Methanol <=> 3-O-Methylgallate + H2O
KEGG reaction R03551

## Equation
Gallate + Methanol <=> 3-O-Methylgallate + H2O

## Compounds
- H2O (C00001, H2O)
- Methanol (C00132, CH4O)
- Gallate (C01424, C7H6O5)
- 3-O-Methylgallate (C05616, C8H8O5)

## Substrate-product pairs
- Methanol / 3-O-Methylgallate (RC00233)
- Gallate / 3-O-Methylgallate (RC00392)
